One subsystem of Casini2022 - genome scale metabolic model (iMTD22IC) of Methanothermobacter thermautotrophicus Delta H (BioModels MODEL2211290001), a genome-scale metabolic model of Methanothermobacter thermautotrophicus str. Delta H: 9 reactions and 8 genes.

reaction | equation | compartment | EC | gene rule | PMID
GluRS: Glutamyl-tRNA synthetase | ATP + L-Glutamate + Glutamyl-tRNA → AMP + L-Glutamyl-tRNA + Diphosphate + 2 Intracellular proton, H+_c | cytosol | 6.1.1.17 | ISG35_00260 | -
HemA: Glutamyl-tRNA reductase | L-Glutamyl-tRNA + NADPH + 2 Intracellular proton, H+_c → (S)-4-Amino-5-oxopentanoate, L-Glutamate 1-semialdehyde + Glutamyl-tRNA + NADP+, coenzyme II | cytosol | 1.2.1.70 | ISG35_04785 | -
GSA: Glutamate-1-semialdehyde 2,1-aminomutase | (S)-4-Amino-5-oxopentanoate, L-Glutamate 1-semialdehyde ⇌ 5-Aminolevulinate, 5-amino-4-oxopentanoate, 5-amino-4-oxo-pentanoic acid, 5-amino-levulinic acid | cytosol | 5.4.3.8 | ISG35_01030 | -
HemB: delta-Aminolevulinic acid dehydratase | 2 5-Aminolevulinate, 5-amino-4-oxopentanoate, 5-amino-4-oxo-pentanoic acid, 5-amino-levulinic acid → Porphobilinogen + 2 H2O + Intracellular proton, H+_c | cytosol | 4.2.1.24 | ISG35_03470 | -
CysG: Uroporphyrin-III C-methyltransferase (precorrin-2 synthesis) | 2 S-Adenosyl-L-methionine, SAM + Uroporphyrinogen III ⇌ 2 S-Adenosyl-L-homocysteine, SAH + Precorrin 2 + Intracellular proton, H+_c | cytosol | 2.1.1.107 | ISG35_00750 | -
CysG: Sirohydrochlorin dehydrogenase (NAD) | Precorrin 2 + NAD+ ⇌ 2 Intracellular proton, H+_c + NADH + Sirohydrochlorin | cytosol | 1.3.1.76 | ISG35_04790 | -
CysG: Sirohydrochlorin ferrochelatase | Iron II ion, Fe2+_c + Sirohydrochlorin ⇌ 2 Intracellular proton, H+_c + siroheme | cytosol | 4.99.1.4 | ISG35_04790 | -
HemC: Porphobilinogen deaminase | 4 Porphobilinogen + H2O ⇌ Hydroxymethylbilane, preuroporphyrinogen + 4 Ammonia | cytosol | 2.5.1.61 | ISG35_04110 | -
HemD: Uroporphyrinogen-III synthase | Hydroxymethylbilane, preuroporphyrinogen ⇌ Uroporphyrinogen III + H2O | cytosol | 4.2.1.75 | ISG35_00745 | -

Subsystem: Porphyrin and chlorophyll metabolism